Algorithm for estimating CC and MMI
On Information Extraction and Decoding Mechanisms Improved by Noisy Amplification in Signaling Pathways. Aaron Vazquez-Jimenez, et al. Sci Rep. 2019;9:14365. PMC6779762, F4

Algorithm for estimating CC and MMI. (a) Inputs definition are given in Table , the input was scaled from through , by increasing the value ten units at a time. (b) Stochastic models of the MAPK/ERK pathway or minimal decoder is selected. The propensities and parameter values are given in Table . (c) Estimation of the response conditional probability distribution for every simulation minute. (d,e) Channel Capacity or Multivariate Mutual Information is computed.
